Organism: Homo sapiens
Source: HGNC, mainclass

Members (50):
- AKAP13, APOBEC3B, ARHGAP45, ARHGDIB, BCAT2, BCL2A1, CD19, CENPM, CTSH, DDX3Y, DPH1, EBI3, ERAP1, ERBB2, GEMIN4, HEATR1, HMHB1, HMSD, KDM5D, LY75, MR1, MTHFD1, MYO1G, NUP133, P2RX5, PDCD11, PI4K2B, PKN3, PRCP, PTK2B, PUM3, RESF1, RPS4Y1, SLC19A1, SLC1A5, SON, SP110, SSR1, SWAP70, TMSB4Y, TOR3A, TRIM22, TRIM42, TRIP10, TYMP, UGT2B17, USP9Y, UTY, WNK1, ZNF419

Category: Minor histocompatibility antigens